Relations of Homo sapiens LCK in PhosphoSitePlus, through Pathway Commons

LCK changes the state of CD247 [PMID 1374684, 1381348, 2466336, 2833705, 7517665, 7543144 and 152 more]; CHN2 [PMID 1708307, 8125934, 8316840, 8903320, 9115251, 9398617 and 17 more]; DAPP1 [PMID 1374684, 1381348, 2466336, 2833705, 7543144, 7624799 and 136 more]; IL2RB [PMID 1460037, 2000405, 2047859, 8119884, 8294403, 8440263 and 8 more]; ITK [PMID 1374684, 1381348, 1652056, 2466336, 2833705, 7524075 and 162 more]; LCP2 [PMID 1374684, 1381348, 1708307, 2466336, 2833705, 7543144 and 172 more]; PLCG2 [PMID 1374684, 1381348, 1708307, 2466336, 2833705, 7517665 and 186 more]; PRKCQ [PMID 1708307, 3919143, 8125934, 8316840, 8319594, 8903320 and 24 more]; SHC1 [PMID 1374684, 1381348, 1708307, 2000405, 2466336, 2833705 and 155 more]; STAT5A [PMID 7479881, 7543676, 7568001, 7719937, 7719938, 7777534 and 151 more]; VAV1 [PMID 1374684, 1381348, 1381360, 2466336, 2833705, 7543144 and 160 more]; ZAP70 [PMID 7642520, 7781602, 7961936, 8520027, 8756661, 9685404 and 74 more].
LCK controls phosphorylation of ACP1 [PMID 9038134, 10671492, 10980198, 15951569, 16890200, 16946300 and 11 more]; ADAM15 [PMID 11741929]; BTLA [PMID 32437509]; CBL [PMID 8083187, 9525940, 9890970, 9988765, 10829062, 11994282 and 32 more]; CCDC50 [PMID 17016520, 17389395, 18180459, 19059208, 20007894, 20562096 and 4 more]; CD247 [PMID 9047237, 12040176, 12522270, 15144186, 15343367, 15570572 and 25 more]; CD33 [PMID 10206955, 10887109]; CD5 [PMID 11298344, 11751967, 12522270, 15144186, 15659558, 16493040 and 5 more]; CHN2 [PMID 19201754, 20736484, 22461510]; DAPP1 [PMID 10770799, 10880360, 11102801, 14688341, 15247305, 15494510 and 14 more]; DGKA [PMID 15773894, 17700527, 18424699, 35962191]; ESR1 [PMID 7539106, 9500442, 10571988, 11145737, 16741565, 17068199 and 4 more]; EZR [PMID 1382070, 9230083, 12560083, 14504278, 15531580, 15647376 and 9 more]; FOXP3 [PMID 24155921, 30011797, 34768829]; G3BP1 [PMID 15743820, 21394647, 21552520, 23749302, 23874979]; IL2RB [PMID 1460037, 2047859, 8440263, 10214954, 10602027, 12200137 and 4 more]; ITGB2 [PMID 22990843]; ITK [PMID 7524075, 7568038, 8636141, 9312162, 11250890, 12842872 and 9 more]; LAX1 [PMID 12359715, 19605366, 19690332, 19901323, 21394647, 23874979]; LCP2 [PMID 8702662, 8892604, 8995445, 9047237, 10026222, 10477581 and 25 more]; MAPK14 [PMID 7592586, 8636072, 8798750, 9169478, 9362518, 10066828 and 14 more]; MED28 [PMID 16899217]; NFKBIA [PMID 7739562, 8797825, 9252186, 9792645, 10722693, 10754328 and 12 more]; PECAM1 [PMID 9298995, 9312087, 9624175, 10704309, 10858437, 11254359 and 24 more]; PLCG2 [PMID 1708307, 8657103, 11507089, 11606584, 12181444, 12780340 and 41 more].
LCK controls phosphorylation of PPP2CA [PMID 1325671, 10978272, 12921784, 16286244, 16387841, 17303700 and 40 more]; PRDX1 [PMID 15592455, 20007894, 20178744, 21609022, 22461510]; PRKCQ [PMID 3919143, 10652356, 11376344, 12473184, 12738795, 16460447 and 2 more]; PTEN [PMID 11948419, 19345329, 22891331]; PTPN6 [PMID 7512963, 8114715, 10488096, 12468540, 14551136, 14699166 and 36 more]; SENP1 [PMID 35186948]; SH2D2A [PMID 15592455, 16497976, 16946300, 18541536, 20090780]; SHC1 [PMID 2000405, 8119884, 8294403, 9121430, 9566877, 9710204 and 13 more]; SIGLEC10 [PMID 11733002, 12163025, 24667141, 24927040]; SLAMF1 [PMID 11806999]; SLC25A4 [PMID 20007455, 20833797, 24349301]; SOCS3 [PMID 10373548, 11331873, 12783885, 15173187, 16352613, 20736484]; SSBP3 [PMID 18080319]; STAP2 [PMID 12540842, 19393627, 22617229, 27251275, 35725273]; STAT2 [PMID 8197134, 9153303, 12105218, 15767445, 17088085, 17442890 and 11 more]; STAT5A [PMID 7479881, 7543676, 7568001, 7719937, 7719938, 7777534 and 140 more]; TBK1 [PMID 20090780, 28618271, 37989995]; THEMIS [PMID 23460737]; TIGIT [PMID 23154388]; VAV1 [PMID 1381360, 8627172, 9047237, 9438848, 9799234, 9822663 and 18 more]; WAS [PMID 10068673, 12235133, 12769846, 15592455, 16472662, 16493040 and 28 more]; ZAP70 [PMID 7642520, 7781602, 7961936, 8756661, 9685404, 10037717 and 72 more].
LCK has its phosphorylation controlled by AXL [PMID 1639064, 3352600, 8258691, 8945479, 10962552, 11828322 and 103 more]; CSK [PMID 1639064, 1696179, 2141684, 2415973, 2503711, 3352600 and 74 more]; MAPK1 [PMID 7597029, 8226850, 8506364, 8618896, 21983960, 23749302 and 2 more]; MAPK3 [PMID 7597029, 8226850, 8506364, 8618896, 21983960, 23749302 and 2 more]; PRKACA [PMID 8506364, 20164059, 21406692, 21983960, 23749302, 27251275]; PRKCA [PMID 8506364, 20164059, 21406692, 21983960, 23749302, 27251275].
LCK has its state changed by AXL [PMID 1374684, 1381348, 1639064, 2466336, 2833705, 3352600 and 226 more]; CSK [PMID 1639064, 1696179, 2141684, 2415973, 2503711, 3352600 and 78 more].